# lipoteichoic acid polyisoprenyl-phosphate galactosyltransferase
KEGG ortholog K25618
Symbol: gtlA
EC: 2.4.-.-

Reactions catalysed
* UDP-D-galactose + di-trans,poly-cis-Undecaprenyl phosphate <=> UDP + Und-P-Gal (R12814)

Pathways
* Teichoic acid biosynthesis (map00552)

Functional classification
* KEGG Orthology (KO) > Brite Hierarchies > Protein families: metabolism > Glycosyltransferases
* Glycosyltransferases > Polysaccharide > Bacterial polysaccharide (excluding LPS)
* Glycosyltransferase reactions [br08203.html] > Galactosyltransferase reactions

Cross-references
* COG: COG0463
* TC: 4.D.1.1
* CAZy: GT2

References
* Percy MG et al. Identification of a Lipoteichoic Acid Glycosyltransferase Enzyme Reveals that GW-Domain-Containing Proteins Can Be Retained in the Cell Wall of Listeria monocytogenes in the Absence of Lipoteichoic Acid or Its Modifications. J Bacteriol 198:2029-42 (2016) doi:10.1128/JB.00116-16
